# YhcF regulon

Organism: Dorea formicigenerans ATCC 27755
Source: RegPrecise 3
Regulator type: Transcription factor
Size: 3 genes in 1 operons
Method: comparative genomics reconstruction; positions are relative to the first gene's start codon

Regulated operons:
Operon yhcF-yhcG-yhcI
  Site: ATTGTATTGCTCAGATAGTACAAT at -50 (score 5.1)
  yhcF (DORFOR_00789): Transcriptional regulator, GntR family
  yhcG (DORFOR_00790): ABC-type multidrug transport system, ATPase component
  yhcI (DORFOR_00791): ABC-type multidrug transport system, permease component

Biological process: Multidrug resistance; Multidrug efflux
Regulator family: GntR/Others
Regulator locus tag: DORFOR_00789
Regulog: YhcF - Clostridia-3
